Organism: Homo sapiens
Modification: polyubiquitination

Substrates and sites (the sources may list a subunit or partner of the modifying enzyme):
- SOX2: Lys115 [SIGNOR; PMID 30894683]

Enzyme: UBR5
Protein name: E3 ubiquitin-protein ligase UBR5